Causal activity model. Organism: Saccharomyces cerevisiae S288C.

1. DNA binding, enabled by HHF2 [PMID 2275823]
   occurs in: nucleosome [PMID 2275823]
   part of: chromatin organization [PMID 2275823]

Gene products: HHF2

Model: HHF2 (SGD:S000004975)